MNXR166264: N-acetylneuraminate lyase

Reaction: aldehydo-N-acetyl-D-mannosamine + pyruvate = aceneuramate
Mass and charge balanced.
Compounds:
- aldehydo-N-acetyl-D-mannosamine (MNXM1371306; chebi:17122), C8H15NO6, charge 0, SMILES CC(=O)N[C@H](C=O)[C@@H](O)[C@H](O)[C@H](O)CO
- pyruvate (MNXM23; chebi:15361), C3H3O3, charge -1, SMILES CC(=O)C(=O)[O-]
- aceneuramate (MNXM814821; chebi:173083), C11H18NO9, charge -1, SMILES CC(=O)N[C@@H]([C@@H](O)[C@H](O)[C@H](O)CO)[C@@H](O)CC(=O)C(=O)[O-]
EC numbers: 4.1.3.3 (N-acetylneuraminate lyase)

The same reaction in each source database:
- Rhea 23296: aceneuramate = aldehydo-N-acetyl-D-mannosamine + pyruvate
